Relations of Homo sapiens chlorzoxazone in Comparative Toxicogenomics Database, through Pathway Commons

chlorzoxazone is used to produce 6-Hydroxychlorzoxazone.